Pathway figure: Model for TRAP1 ATPase cycle showing the normal sequential two-step ATP hydrolysis mechanism observed with magnesium (solid blue arrows and text) and an alternative path (dashed green arrow and text) when using calcium
Paper: Calcium binding to a remote site can replace magnesium as cofactor for mitochondrial Hsp90 (TRAP1) ATPase activity. Daniel Elnatan, et al. J Biol Chem. 2018 Aug 31;293(35):13717-13724. PMC6120219, F4

Caption: Model for TRAP1 ATPase cycle showing the normal sequential two-step ATP hydrolysis mechanism observed with magnesium (solid blue arrows and text) and an alternative path (dashed green arrow and text) when using calcium. The open dimer binds 2 ATPs, which in turn stabilizes an asymmetric closed state. Calcium binding at least partially bypasses the magnesium-supported pathway for stepwise hydrolysis, resulting in cooperative ATPase activity that consequently skips the conformational switch that happens after the first ATP hydrolysis.
